Organism: Homo sapiens
Source: ICELLNET, family

Members (149):
1. ADGRA2, ADGRB1, ADGRE5, ADGRL3, ANGPT1, ANGPT2, ANGPTL3, ANPEP, BSG, CADM1, CADM3, CADM4, CALR, CCL5, CCN1, CD14, CD177, CD209, CD24, CD34, CD38, CD40LG, CD44, CD47, CD63, CDH1, CEACAM1, CEACAM5, CEACAM6, CEACAM8, CFH, CHL1, CLEC4M, CNTN1, CRTAM, CSPG4, CXCL8, DCC, DSC1, DSC2, DSC3, DSCAM, DSCAML1, DSG1, DSG2, DSG3, DSG4, EDIL3, ESAM, F11R
2. F13A1, FBN1, FCER2, FGF1, FGF2, FLRT2, GLG1, GP1BA, HGF, HP, ICAM1, ICAM2, ICAM3, ICAM4, ICAM5, IGDCC3, IGDCC4, IL1RAP, IL1RAPL1, IL1RAPL2, IL32, ISLR2, ITGA1, ITGA2, ITGA2B, ITGA3, ITGA4, ITGA5, ITGA6, ITGA7, ITGA8, ITGA9, ITGAD, ITGAE, ITGAL, ITGAM, ITGAV, ITGAX, ITGB1, ITGB2, ITGB3, ITGB5, ITGB7, JAM2, JAM3, KLRG1, L1CAM, LRFN1, LRFN2, LRFN3
3. LRFN4, LRFN5, LRP1, MADCAM1, MCAM, MDK, MMP2, MUC7, NEO1, NID1, NRCAM, OMG, PECAM1, PLAUR, PLG, PODXL, PODXL2, PSG7, PSG9, PTPRD, PTPRF, PTPRJ, PTPRK, PTPRM, PTPRS, PTPRT, RSPO3, SCD5, SDC1, SDC2, SDC4, SELE, SELL, SELP, SELPLG, SEMA7A, SERPINE1, SERPING1, SPON2, SPP1, TFPI, THY1, TIMP1, TIMP2, TNC, TSPAN1, UNC5D, VCAM1, VTN

Category: Cell adhesion